Pathway: 7-cyano-7-deazaguanine biosynthesis
Organism: Rickettsia akari (strain Hartford)

Class: Purine metabolism

Member: 7-cyano-7-deazaguanine synthase, gene queC (A1C_05455), UniProt A8GPK3, EC 6.3.4.20
  7-carboxy-7-carbaguanine + NH4(+) + 2 ATP => 7-cyano-7-carbaguanine + 2 AMP + 2 diphosphate + 2 H(+) [RHEA:27982]
  7-carboxy-7-carbaguanine + ATP + H(+) => 7-carboxyadenylyl-7-carbaguanine + diphosphate [RHEA:85175]
  7-carboxyadenylyl-7-carbaguanine + NH4(+) => 7-amido-7-carbaguanine + AMP + 2 H(+) [RHEA:85179]
  7-amido-7-carbaguanine + ATP => 7-iminomethyladenylyl-7-carbaguanine + diphosphate [RHEA:85183]
  7-iminomethyladenylyl-7-carbaguanine => 7-cyano-7-carbaguanine + AMP + H(+) [RHEA:85187]
  Cofactors: Zn(2+)
  Function: Catalyzes the ATP-dependent conversion of 7-carboxy-7-deazaguanine (CDG) to 7-cyano-7-deazaguanine (preQ(0)).
  Evidence for the pathway: by sequence model
